# F-box protein 6
KEGG ortholog K10100
Symbol: FBXO6

Pathways
* Protein processing in endoplasmic reticulum (map04141)

Functional classification
* KEGG Orthology (KO) > Brite Hierarchies > Protein families: genetic information processing > Ubiquitin system
* KEGG Orthology (KO) > Brite Hierarchies > Protein families: signaling and cellular processes > Lectins
* Ubiquitin system > Ubiquitin ligases (E3) > Multi subunit type E3 > SCF complex > Target recognizing subunit (F-box)
* Lectins > F-box lectins

Genes in model organisms
* Homo sapiens (human): FBXO6
* Mus musculus (house mouse): Fbxo6
* Rattus norvegicus (rat): Fbxo6
* Danio rerio (zebrafish): fbxo6.3, fbxo44.7

References
* Yoshida Y et al. Fbs2 is a new member of the E3 ubiquitin ligase family that recognizes sugar chains. J Biol Chem 278:43877-84 (2003) doi:10.1074/jbc.M304157200
* Glenn KA et al. Diversity in tissue expression, substrate binding, and SCF complex formation for a lectin family of ubiquitin ligases. J Biol Chem 283:12717-29 (2008) doi:10.1074/jbc.M709508200
